MNXR177465: RXN-9371.c

Reaction: 7-deoxyloganetate (MNXM10416) = (6E)-8-oxogeranial (MNXM1790)
Not balanced or not checked.
Compounds:
- 7-deoxyloganetate (MNXM10416; chebi:76846), C10H13O4, charge -1, SMILES C[C@H]1CC[C@@H]2C(C(=O)[O-])=CO[C@@H](O)[C@@H]21
- (6E)-8-oxogeranial (MNXM1790; chebi:64239), C10H14O2, charge 0, SMILES C/C(C=O)=C\CC/C(C)=C/C=O

The same reaction in each source database:
- ModelSEED rxn25523 (RXN-9371.c): 8-Oxogeranial = 7-deoxyloganetate
